OptFlux repository model iNF518: Glycine and Serine Metabolism
Organism: Lactococcus lactis
2 reactions and 2 genes.

- 3_Phosphohydroxypyruvate + L_Glutamate → 2_Oxoglutarate + O Phospho L serine in the cytoplasm. phosphoserine transaminase (EC 2.6.1.52), encoded by llmg_0565.
- H2O + O Phospho L serine → Phosphate + L_Serine in the cytoplasm. phosphoserine phosphatase L serine (EC 3.1.3.3), encoded by llmg_0567.